Reaction: alpha-maltohexaose + H2O = alpha-maltopentaose + D-glucose
Mass and charge balanced.
Compounds:
- alpha-maltohexaose (MNXM1093344; chebi:61953), C36H62O31, charge 0, SMILES OC[C@H]1O[C@H](O[C@H]2[C@H](O)[C@@H](O)[C@@H](O[C@H]3[C@H](O)[C@@H](O)[C@@H](O[C@H]4[C@H](O)[C@@H](O)[C@@H](O[C@H]5[C@H](O)[C@@H](O)[C@@H](O[C@H]6[C@H](O)[C@@H](O)[C@@H](O)O[C@@H]6CO)O[C@@H]5CO)O[C@@H]4CO)O[C@@H]3CO)O[C@@H]2CO)[C@H](O)[C@@H](O)[C@@H]1O
- H2O (WATER; mnx:WATER), H2O, charge 0, SMILES [H]O[H]
- alpha-maltopentaose (MNXM1104039; chebi:61952), C30H52O26, charge 0, SMILES OC[C@H]1O[C@H](O[C@H]2[C@H](O)[C@@H](O)[C@@H](O[C@H]3[C@H](O)[C@@H](O)[C@@H](O[C@H]4[C@H](O)[C@@H](O)[C@@H](O[C@H]5[C@H](O)[C@@H](O)[C@@H](O)O[C@@H]5CO)O[C@@H]4CO)O[C@@H]3CO)O[C@@H]2CO)[C@H](O)[C@@H](O)[C@@H]1O
- D-glucose (MNXM1364061; chebi:4167), C6H12O6, charge 0, SMILES OC[C@H]1OC(O)[C@H](O)[C@@H](O)[C@@H]1O

The same reaction in each source database:
- BiGG: D-Glucose + Maltopentaose = H2O H2O + Maltohexaose
- MetaCyc: maltohexaose + H2O => maltopentaose + D-glucopyranose
- ModelSEED: H2O + Maltohexaose = D-Glucose + Maltopentaose
- VMH: Water + Maltohexaose => D-glucose + maltopentaose

Names: Maltodextrin glucosidase (maltohexaose); Alpha-Amylase; MLTG4; alpha-glucosidase
EC numbers: 3.2.1.20 (alpha-glucosidase)
Source identifiers: BiGG MLTG4, BiGG RE0935E, MetaCyc RXN-14282, ModelSEED rxn08935, VMH MLTG4, VMH RE0935E
MetaNetX MNXR188425
